Amides
Mus musculus, Comparative Toxicogenomics Database, MeSH D000577

Amides analog binds to protein:
- Tspo (PMID 16495062)

Interactions in context:
- Amides analog binds to and results in increased activity of NR1I2 protein (PMID 15872116)
